Reaction: a 1-long-chain acyl-glycerone 3-phosphate (MNXM164687) + CoA (MNXM727276) = ACYL-COA (MNXM491059) + dihydroxyacetone phosphate (MNXM77)
Not balanced or not checked.

The same reaction in each source database:
- ModelSEED: Glycerone-phosphate + ACYL-COA = CoA + CPD-415

Names: glycerone-phosphate O-acyltransferase; 2.3.1.42-RXN.c; acyl-CoA:glycerone-phosphate O-acyltransferase; dihydroxyacetone phosphate acyltransferase
EC numbers: 2.3.1.42 (glycerone-phosphate O-acyltransferase)
Source identifiers: ModelSEED rxn17472
MetaNetX MNXR174042
